# Targets of GCN4

Organism: Saccharomyces cerevisiae S288C
Source: Saccharomyces Genome Database

Activated targets (163):
- ECM13 (YBL043W), Ecm13p: microarray RNA expression level, cellular response to boron-containing substance levels
- YBL071C, uncharacterized protein: microarray RNA expression level, cellular response to boron-containing substance levels
- PDX3 (YBR035C), pyridoxamine-phosphate oxidase PDX3: microarray RNA expression level, cellular response to boron-containing substance levels
- QDR3 (YBR043C), Qdr3p: microarray RNA expression level, cellular response to boron-containing substance levels; chromatin immunoprecipitation-chip
- FMP23 (YBR047W), Fmp23p: microarray RNA expression level, cellular response to boron-containing substance levels
- YBR064W: microarray RNA expression level, cellular response to boron-containing substance levels
- BAP2 (YBR068C), branched-chain amino acid permease BAP2: microarray RNA expression level, cellular response to boron-containing substance levels; chromatin immunoprecipitation-chip
- TEC1 (YBR083W), Tec1p: microarray RNA expression level, cellular response to boron-containing substance levels
- YMC2 (YBR104W), organic acid transporter: microarray RNA expression level, cellular response to boron-containing substance levels
- LYS2 (YBR115C), L-aminoadipate-semialdehyde dehydrogenase: microarray RNA expression level, cellular response to boron-containing substance levels; chromatin immunoprecipitation-chip
- YBR174C: microarray RNA expression level, cellular response to boron-containing substance levels
- PYC2 (YBR218C), pyruvate carboxylase 2: microarray RNA expression level, cellular response to boron-containing substance levels
- HIS7 (YBR248C), imidazoleglycerol-phosphate synthase: microarray RNA expression level, cellular response to boron-containing substance levels; chromatin immunoprecipitation-chip
- ARO4 (YBR249C), 3-deoxy-7-phosphoheptulonate synthase ARO4: microarray RNA expression level, cellular response to boron-containing substance levels; chromatin immunoprecipitation-chip
- SPO23 (YBR250W), Spo23p: microarray RNA expression level, cellular response to boron-containing substance levels; chromatin immunoprecipitation-chip
- RIB5 (YBR256C), riboflavin synthase: microarray RNA expression level, cellular response to boron-containing substance levels; chromatin immunoprecipitation-chip
- ILV6 (YCL009C), acetolactate synthase regulatory subunit: microarray RNA expression level, cellular response to boron-containing substance levels
- FRM2 (YCL026C-A), type II nitroreductase: microarray RNA expression level, cellular response to boron-containing substance levels
- FUS1 (YCL027W), Fus1p: microarray RNA expression level, cellular response to boron-containing substance levels
- YDL032W: microarray RNA expression level, cellular response to boron-containing substance levels
- MCH1 (YDL054C), Mch1p: microarray RNA expression level, cellular response to boron-containing substance levels
- IDP1 (YDL066W), isocitrate dehydrogenase (NADP(+)) IDP1: microarray RNA expression level, cellular response to boron-containing substance levels; chromatin immunoprecipitation-chip
- NDE2 (YDL085W), NADH-ubiquinone reductase (H(+)-translocating) NDE2: microarray RNA expression level, cellular response to boron-containing substance levels
- LYS21 (YDL131W), homocitrate synthase LYS21: microarray RNA expression level, cellular response to boron-containing substance levels
- UGA3 (YDL170W), Uga3p: microarray RNA expression level, cellular response to boron-containing substance levels; chromatin immunoprecipitation-chip
- GLT1 (YDL171C), glutamate synthase (NADH): microarray RNA expression level, cellular response to boron-containing substance levels; chromatin immunoprecipitation-chip
- MRX19 (YDL183C), Mrx19p: microarray RNA expression level, cellular response to boron-containing substance levels
- HBT1 (YDL223C), Hbt1p: microarray RNA expression level, cellular response to boron-containing substance levels
- GCV1 (YDR019C), glycine decarboxylase subunit T: microarray RNA expression level, cellular response to boron-containing substance levels
- ARO3 (YDR035W), 3-deoxy-7-phosphoheptulonate synthase ARO3: microarray RNA expression level, cellular response to boron-containing substance levels; chromatin immunoprecipitation-chip
- KRS1 (YDR037W), lysine--tRNA ligase KRS1: microarray RNA expression level, cellular response to boron-containing substance levels
- ARO1 (YDR127W), pentafunctional protein ARO1p: microarray RNA expression level, cellular response to boron-containing substance levels; chromatin immunoprecipitation-chip
- HOM2 (YDR158W), aspartate-semialdehyde dehydrogenase: microarray RNA expression level, cellular response to boron-containing substance levels
- CRF1 (YDR223W), Crf1p: microarray RNA expression level, cellular response to boron-containing substance levels
- AMD2 (YDR242W), putative amidase: microarray RNA expression level, cellular response to boron-containing substance levels
- YDR269C: microarray RNA expression level, cellular response to boron-containing substance levels
- TRP4 (YDR354W), anthranilate phosphoribosyltransferase: microarray RNA expression level, cellular response to boron-containing substance levels; chromatin immunoprecipitation-chip
- SDH6 (YDR379C-A), Sdh6p: microarray RNA expression level, cellular response to boron-containing substance levels
- ARO10 (YDR380W), phenylpyruvate decarboxylase ARO10: microarray RNA expression level, cellular response to boron-containing substance levels
- YDR491C: microarray RNA expression level, cellular response to boron-containing substance levels
- CAN1 (YEL063C), arginine permease CAN1: microarray RNA expression level, cellular response to boron-containing substance levels; chromatin immunoprecipitation-chip
- MNN1 (YER001W), alpha-1,3-mannosyltransferase MNN1: microarray RNA expression level, cellular response to boron-containing substance levels
- HOM3 (YER052C), aspartate kinase: microarray RNA expression level, cellular response to boron-containing substance levels; chromatin immunoprecipitation-chip
- FCY2 (YER056C), purine-cytosine permease: microarray RNA expression level, cellular response to boron-containing substance levels
- YER066C-A: microarray RNA expression level, cellular response to boron-containing substance levels
- ARG5,6 (YER069W), bifunctional acetylglutamate kinase/N-acetyl-gamma-glutamyl-phosphate reductase: microarray RNA expression level, cellular response to boron-containing substance levels; chromatin immunoprecipitation-chip
- SER3 (YER081W), phosphoglycerate dehydrogenase SER3: microarray RNA expression level, cellular response to boron-containing substance levels
- LDM1 (YER085C), myosin adaptor LDM1: microarray RNA expression level, cellular response to boron-containing substance levels; chromatin immunoprecipitation-chip
- TRP2 (YER090W), anthranilate synthase TRP2: microarray RNA expression level, cellular response to boron-containing substance levels; chromatin immunoprecipitation-chip
- YER119C-A: microarray RNA expression level, cellular response to boron-containing substance levels
- TMT1 (YER175C), trans-aconitate 3-methyltransferase: microarray RNA expression level, cellular response to boron-containing substance levels
- PUG1 (YER185W), Pug1p: microarray RNA expression level, cellular response to boron-containing substance levels
- RPL22B (YFL034C-A), 60S ribosomal protein eL22 RPL22B: microarray RNA expression level, cellular response to boron-containing substance levels
- MET10 (YFR030W), sulfite reductase subunit alpha: microarray RNA expression level, cellular response to boron-containing substance levels
- LEU1 (YGL009C), 3-isopropylmalate dehydratase LEU1: microarray RNA expression level, cellular response to boron-containing substance levels
- YGL024W: microarray RNA expression level, cellular response to boron-containing substance levels
- TRP5 (YGL026C), tryptophan synthase TRP5: microarray RNA expression level, cellular response to boron-containing substance levels
- AGA2 (YGL032C), Aga2p: microarray RNA expression level, cellular response to boron-containing substance levels
- PRM8 (YGL053W), pheromone-regulated DUP240 family protein PRM8: microarray RNA expression level, cellular response to boron-containing substance levels
- PKP2 (YGL059W), protein kinase PKP2: microarray RNA expression level, cellular response to boron-containing substance levels
- ARO2 (YGL148W), bifunctional chorismate synthase/riboflavin reductase: microarray RNA expression level, cellular response to boron-containing substance levels
- YGL182C: microarray RNA expression level, cellular response to boron-containing substance levels
- MND1 (YGL183C), Mnd1p: microarray RNA expression level, cellular response to boron-containing substance levels
- STR3 (YGL184C), cystathionine beta-lyase STR3: microarray RNA expression level, cellular response to boron-containing substance levels; chromatin immunoprecipitation-chip
- TPN1 (YGL186C), Tpn1p: microarray RNA expression level, cellular response to boron-containing substance levels; chromatin immunoprecipitation-chip
- ARO8 (YGL202W), bifunctional 2-aminoadipate transaminase/aromatic-amino-acid:2-oxoglutarate transaminase: microarray RNA expression level, cellular response to boron-containing substance levels
- SDT1 (YGL224C), nucleotidase: microarray RNA expression level, cellular response to boron-containing substance levels
- NQM1 (YGR043C), sedoheptulose-7-phosphate:D-glyceraldehyde-3-phosphate transaldolase NQM1: microarray RNA expression level, cellular response to boron-containing substance levels
- VHT1 (YGR065C), Vht1p: microarray RNA expression level, cellular response to boron-containing substance levels
- YGR069W: microarray RNA expression level, cellular response to boron-containing substance levels
- CLD1 (YGR110W), carboxylic ester hydrolase: microarray RNA expression level, cellular response to boron-containing substance levels
- PEX21 (YGR239C), Pex21p: microarray RNA expression level, cellular response to boron-containing substance levels
- YHL037C, uncharacterized protein: microarray RNA expression level, cellular response to boron-containing substance levels
- CIA2 (YHR122W), iron-sulfur cluster assembly protein CIA2: microarray RNA expression level, cellular response to boron-containing substance levels; chromatin immunoprecipitation-chip
- ARO9 (YHR137W), aromatic-amino-acid:2-oxoglutarate transaminase: microarray RNA expression level, cellular response to boron-containing substance levels
- MPC2 (YHR162W), mitochondrial pyruvate carrier: microarray RNA expression level, cellular response to boron-containing substance levels; chromatin immunoprecipitation-chip
- BAT1 (YHR208W), branched-chain-amino-acid transaminase BAT1: microarray RNA expression level, cellular response to boron-containing substance levels
- YIL059C, uncharacterized protein: microarray RNA expression level, cellular response to boron-containing substance levels
- LYS12 (YIL094C), homoisocitrate dehydrogenase: microarray RNA expression level, cellular response to boron-containing substance levels
- HIS5 (YIL116W), histidinol-phosphate transaminase: microarray RNA expression level, cellular response to boron-containing substance levels; chromatin immunoprecipitation-chip
- NIT1 (YIL164C), Nit1p: microarray RNA expression level, cellular response to boron-containing substance levels; chromatin immunoprecipitation-chip
- YIL165C, uncharacterized protein: microarray RNA expression level, cellular response to boron-containing substance levels
- YIL174W, pseudo: microarray RNA expression level, cellular response to boron-containing substance levels
- MET28 (YIR017C), Met28p: microarray RNA expression level, cellular response to boron-containing substance levels
- DAL7 (YIR031C), malate synthase DAL7: microarray RNA expression level, cellular response to boron-containing substance levels
- LYS1 (YIR034C), saccharopine dehydrogenase (NAD+, L-lysine-forming): microarray RNA expression level, cellular response to boron-containing substance levels; chromatin immunoprecipitation-chip
- YJL022W: microarray RNA expression level, cellular response to boron-containing substance levels
- ARG2 (YJL071W), acetyl-CoA:L-glutamate N-acetyltransferase: microarray RNA expression level, cellular response to boron-containing substance levels; chromatin immunoprecipitation-chip
- SIP4 (YJL089W), Sip4p: microarray RNA expression level, cellular response to boron-containing substance levels
- PIR5 (YJL160C), beta-1,3-glucan linked protein: microarray RNA expression level, cellular response to boron-containing substance levels
- ATG36 (YJL185C), Atg36p: microarray RNA expression level, cellular response to boron-containing substance levels
- ACO2 (YJL200C), aconitate hydratase ACO2: microarray RNA expression level, cellular response to boron-containing substance levels
- YJL202C: microarray RNA expression level, cellular response to boron-containing substance levels
- ILV3 (YJR016C), dihydroxy-acid dehydratase ILV3: microarray RNA expression level, cellular response to boron-containing substance levels; chromatin immunoprecipitation-chip
- YJR018W: microarray RNA expression level, cellular response to boron-containing substance levels
- YJR020W: microarray RNA expression level, cellular response to boron-containing substance levels
- BNA1 (YJR025C), 3-hydroxyanthranilate 3,4-dioxygenase: microarray RNA expression level, cellular response to boron-containing substance levels; chromatin immunoprecipitation-chip
- PXP2 (YJR111C), Pxp2p: microarray RNA expression level, cellular response to boron-containing substance levels; chromatin immunoprecipitation-chip
- JHD2 (YJR119C), histone demethylase: microarray RNA expression level, cellular response to boron-containing substance levels
- STR2 (YJR130C), cystathionine gamma-synthase: microarray RNA expression level, cellular response to boron-containing substance levels
- YJR154W, uncharacterized protein: microarray RNA expression level, cellular response to boron-containing substance levels
- AAD10 (YJR155W), putative aryl-alcohol dehydrogenase: microarray RNA expression level, cellular response to boron-containing substance levels
- YKL097C, uncharacterized protein: microarray RNA expression level, cellular response to boron-containing substance levels
- YKL106C-A, uncharacterized protein: microarray RNA expression level, cellular response to boron-containing substance levels
- OAC1 (YKL120W), Oac1p: microarray RNA expression level, cellular response to boron-containing substance levels
- TRP3 (YKL211C), bifunctional anthranilate synthase/indole-3-glycerol-phosphate synthase: microarray RNA expression level, cellular response to boron-containing substance levels; chromatin immunoprecipitation-chip
- SRY1 (YKL218C), threo-3-hydroxy-L-aspartate ammonia-lyase SRY1: microarray RNA expression level, cellular response to boron-containing substance levels
- YLL017W, pseudo: microarray RNA expression level, cellular response to boron-containing substance levels
- RNP1 (YLL046C), Rnp1p: microarray RNA expression level, cellular response to boron-containing substance levels
- YLR152C, uncharacterized protein: microarray RNA expression level, cellular response to boron-containing substance levels
- YLR235C: microarray RNA expression level, cellular response to boron-containing substance levels
- BOP2 (YLR267W), Bop2p: microarray RNA expression level, cellular response to boron-containing substance levels; chromatin immunoprecipitation-chip
- DIC1 (YLR348C), Dic1p: microarray RNA expression level, cellular response to boron-containing substance levels
- ILV5 (YLR355C), ketol-acid reductoisomerase: microarray RNA expression level, cellular response to boron-containing substance levels; chromatin immunoprecipitation-chip
- ATR1 (YML116W), borate transporter: microarray RNA expression level, cellular response to boron-containing substance levels; chromatin immunoprecipitation-chip
- MSC1 (YML128C), double-strand break repair enhancer MSC1: microarray RNA expression level, cellular response to boron-containing substance levels
- ARG7 (YMR062C), glutamate N-acetyltransferase: microarray RNA expression level, cellular response to boron-containing substance levels; chromatin immunoprecipitation-chip
- SNO1 (YMR095C), putative pyridoxal 5'-phosphate synthase: microarray RNA expression level, cellular response to boron-containing substance levels; chromatin immunoprecipitation-chip
- SNZ1 (YMR096W), pyridoxine biosynthesis protein SNZ1: microarray RNA expression level, cellular response to boron-containing substance levels; chromatin immunoprecipitation-chip
- ILV2 (YMR108W), acetolactate synthase catalytic subunit: microarray RNA expression level, cellular response to boron-containing substance levels
- GCV2 (YMR189W), glycine decarboxylase subunit P: microarray RNA expression level, cellular response to boron-containing substance levels; chromatin immunoprecipitation-chip
- HOR7 (YMR251W-A), Hor7p: microarray RNA expression level, cellular response to boron-containing substance levels
- YMR321C, uncharacterized protein: microarray RNA expression level, cellular response to boron-containing substance levels
- NCE103 (YNL036W), carbonate dehydratase NCE103: microarray RNA expression level, cellular response to boron-containing substance levels
- LEU4 (YNL104C), 2-isopropylmalate synthase LEU4: microarray RNA expression level, cellular response to boron-containing substance levels; chromatin immunoprecipitation-chip
- DMA2 (YNL116W), ubiquitin-conjugating protein DMA2: microarray RNA expression level, cellular response to boron-containing substance levels
- NRK1 (YNL129W), ribosylnicotinamide kinase: microarray RNA expression level, cellular response to boron-containing substance levels
- YGP1 (YNL160W), Ygp1p: microarray RNA expression level, cellular response to boron-containing substance levels
- YNL226W: microarray RNA expression level, cellular response to boron-containing substance levels
- NRD1 (YNL251C), Nrd1 complex RNA-binding subunit: microarray RNA expression level, cellular response to boron-containing substance levels
- SKP2 (YNL311C), putative SCF ubiquitin ligase complex subunit SKP2: microarray RNA expression level, cellular response to boron-containing substance levels; chromatin immunoprecipitation-chip
- BIO3 (YNR058W), adenosylmethionine-8-amino-7-oxononanoate transaminase: microarray RNA expression level, cellular response to boron-containing substance levels
- YNR068C, uncharacterized protein: microarray RNA expression level, cellular response to boron-containing substance levels
- BSC5 (YNR069C), Bsc5p: microarray RNA expression level, cellular response to boron-containing substance levels
- SPO21 (YOL091W), Spo21p: microarray RNA expression level, cellular response to boron-containing substance levels
- MCH4 (YOL119C), Mch4p: microarray RNA expression level, cellular response to boron-containing substance levels; chromatin immunoprecipitation-chip
- ARG8 (YOL140W), acetylornithine transaminase: microarray RNA expression level, cellular response to boron-containing substance levels; chromatin immunoprecipitation-chip
- ZPS1 (YOL154W), Zps1p: microarray RNA expression level, cellular response to boron-containing substance levels
- YOL160W, uncharacterized protein: microarray RNA expression level, cellular response to boron-containing substance levels
- LEU9 (YOR108W), 2-isopropylmalate synthase LEU9: microarray RNA expression level, cellular response to boron-containing substance levels
- ORT1 (YOR130C), Ort1p: microarray RNA expression level, cellular response to boron-containing substance levels
- THI72 (YOR192C), thiamine transporter: microarray RNA expression level, cellular response to boron-containing substance levels
- YOR203W: microarray RNA expression level, cellular response to boron-containing substance levels
- ODC2 (YOR222W), mitochondrial 2-oxodicarboxylate carrier: microarray RNA expression level, cellular response to boron-containing substance levels; chromatin immunoprecipitation-chip
- YOR225W: microarray RNA expression level, cellular response to boron-containing substance levels
- HES1 (YOR237W), oxysterol-binding protein related protein HES1: microarray RNA expression level, cellular response to boron-containing substance levels
- YOR302W, uncharacterized protein: microarray RNA expression level, cellular response to boron-containing substance levels
- CPA1 (YOR303W), carbamoyl-phosphate synthase (glutamine-hydrolyzing) CPA1: microarray RNA expression level, cellular response to boron-containing substance levels
- TEA1 (YOR337W), Tea1p: microarray RNA expression level, cellular response to boron-containing substance levels
- YOR366W: microarray RNA expression level, cellular response to boron-containing substance levels
- SRL4 (YPL033C), Srl4p: microarray RNA expression level, cellular response to boron-containing substance levels
- YPL035C: microarray RNA expression level, cellular response to boron-containing substance levels
- ALD6 (YPL061W), aldehyde dehydrogenase (NADP(+)) ALD6: microarray RNA expression level, cellular response to boron-containing substance levels
- RPS9A (YPL081W), 40S ribosomal protein uS4 RPS9A: microarray RNA expression level, cellular response to boron-containing substance levels
- ISU1 (YPL135W), iron-binding protein ISU1: microarray RNA expression level, cellular response to boron-containing substance levels; chromatin immunoprecipitation-chip
- POS5 (YPL188W), NADH kinase: microarray RNA expression level, cellular response to boron-containing substance levels
- GRE1 (YPL223C), Gre1p: microarray RNA expression level, cellular response to boron-containing substance levels
- YPL264C, uncharacterized protein: microarray RNA expression level, cellular response to boron-containing substance levels; chromatin immunoprecipitation-chip
- SAM4 (YPL273W), S-adenosylmethionine-homocysteine S-methyltransferase SAM4: microarray RNA expression level, cellular response to boron-containing substance levels; chromatin immunoprecipitation-chip
- HSP32 (YPL280W), glutathione-independent methylglyoxalase family protein: microarray RNA expression level, cellular response to boron-containing substance levels
- ERR2 (YPL281C), phosphopyruvate hydratase ERR2: microarray RNA expression level, cellular response to boron-containing substance levels
- YMC1 (YPR058W), organic acid transporter: microarray RNA expression level, cellular response to boron-containing substance levels
- MET16 (YPR167C), phosphoadenylyl-sulfate reductase (thioredoxin): microarray RNA expression level, cellular response to boron-containing substance levels; chromatin immunoprecipitation-chip

Repressed targets (51):
- AI5_BETA (Q0075), intron-encoded DNA endonuclease aI5 beta: microarray RNA expression level, cellular response to boron-containing substance levels
- YBL044W, uncharacterized protein: microarray RNA expression level, cellular response to boron-containing substance levels
- YBR027C, uncharacterized protein: microarray RNA expression level, cellular response to boron-containing substance levels
- MRX18 (YBR056W), 17-beta-hydroxysteroid dehydrogenase-like protein: microarray RNA expression level, cellular response to boron-containing substance levels
- YBR090C, uncharacterized protein: microarray RNA expression level, cellular response to boron-containing substance levels
- PHO3 (YBR092C), acid phosphatase PHO3: microarray RNA expression level, cellular response to boron-containing substance levels
- YBR190W: microarray RNA expression level, cellular response to boron-containing substance levels
- BSC1 (YDL037C), Bsc1p: microarray RNA expression level, cellular response to boron-containing substance levels
- MDH3 (YDL078C), malate dehydrogenase MDH3: microarray RNA expression level, cellular response to boron-containing substance levels
- YDL228C: microarray RNA expression level, cellular response to boron-containing substance levels
- ADR1 (YDR216W), DNA-binding transcription factor ADR1: microarray RNA expression level, cellular response to boron-containing substance levels
- GPI11 (YDR302W), mannose-ethanolamine phosphotransferase GPI11: microarray RNA expression level, cellular response to boron-containing substance levels
- ITR1 (YDR497C), myo-inositol transporter ITR1: microarray RNA expression level, cellular response to boron-containing substance levels
- EUG1 (YDR518W), protein disulfide isomerase EUG1: microarray RNA expression level, cellular response to boron-containing substance levels
- UBC8 (YEL012W), E2 ubiquitin-conjugating protein UBC8: microarray RNA expression level, cellular response to boron-containing substance levels
- SAH1 (YER043C), adenosylhomocysteinase: microarray RNA expression level, cellular response to boron-containing substance levels
- KAP123 (YER110C), karyopherin KAP123: microarray RNA expression level, cellular response to boron-containing substance levels
- SEC53 (YFL045C), phosphomannomutase SEC53: microarray RNA expression level, cellular response to boron-containing substance levels
- SPO74 (YGL170C), Spo74p: microarray RNA expression level, cellular response to boron-containing substance levels
- ZRT1 (YGL255W), high-affinity Zn(2+) transporter ZRT1: microarray RNA expression level, cellular response to boron-containing substance levels; microarray RNA expression level
- YHB1 (YGR234W), flavohemoglobin: microarray RNA expression level, cellular response to boron-containing substance levels
- MGA1 (YGR249W), Mga1p: microarray RNA expression level, cellular response to boron-containing substance levels
- HXT4 (YHR092C), hexose transporter HXT4: microarray RNA expression level, cellular response to boron-containing substance levels
- RFA3 (YJL173C), Rfa3p: microarray RNA expression level, cellular response to boron-containing substance levels
- REE1 (YJL217W), Ree1p: microarray RNA expression level, cellular response to boron-containing substance levels
- YJL218W, acetyltransferase: microarray RNA expression level, cellular response to boron-containing substance levels
- ANB1 (YJR047C), translation elongation factor eIF-5A: microarray RNA expression level, cellular response to boron-containing substance levels
- ADO1 (YJR105W), adenosine kinase: microarray RNA expression level, cellular response to boron-containing substance levels
- MBR1 (YKL093W), Mbr1p: microarray RNA expression level, cellular response to boron-containing substance levels
- PUF3 (YLL013C), mRNA-binding protein PUF3: microarray RNA expression level, cellular response to boron-containing substance levels
- MMP1 (YLL061W), S-methylmethionine permease MMP1: microarray RNA expression level, cellular response to boron-containing substance levels
- COA4 (YLR218C), Coa4p: microarray RNA expression level, cellular response to boron-containing substance levels
- HRI1 (YLR301W), Hri1p: microarray RNA expression level, cellular response to boron-containing substance levels
- PLB2 (YMR006C), lysophospholipase: microarray RNA expression level, cellular response to boron-containing substance levels
- HSC82 (YMR186W), Hsp90 family chaperone HSC82: microarray RNA expression level, cellular response to boron-containing substance levels
- GAS3 (YMR215W), putative 1,3-beta-glucanosyltransferase: microarray RNA expression level, cellular response to boron-containing substance levels
- RPL20A (YMR242C), 60S ribosomal protein eL20 RPL20A: microarray RNA expression level, cellular response to boron-containing substance levels
- YKU70 (YMR284W), ATP-dependent DNA helicase YKU70: microarray RNA expression level, cellular response to boron-containing substance levels
- FET4 (YMR319C), Fet4p: microarray RNA expression level, cellular response to boron-containing substance levels
- MRPL50 (YNR022C), mitochondrial 54S ribosomal protein bL9m MRPL50: microarray RNA expression level, cellular response to boron-containing substance levels
- HUB1 (YNR032C-A), ubiquitin-like protein HUB1: microarray RNA expression level, cellular response to boron-containing substance levels
- PUL3 (YNR062C), Pul3p: microarray RNA expression level, cellular response to boron-containing substance levels
- IZH2 (YOL002C), PAQR-type receptor: microarray RNA expression level, cellular response to boron-containing substance levels
- TPT1 (YOL102C), tRNA 2'-phosphotransferase: microarray RNA expression level, cellular response to boron-containing substance levels
- FRE7 (YOL152W), putative ferric-chelate reductase: microarray RNA expression level, cellular response to boron-containing substance levels
- CDC21 (YOR074C), thymidylate synthase: microarray RNA expression level, cellular response to boron-containing substance levels
- NAT5 (YOR253W), peptide alpha-N-acetyltransferase subunit NAT5: microarray RNA expression level, cellular response to boron-containing substance levels
- HHO1 (YPL127C), histone H1: microarray RNA expression level, cellular response to boron-containing substance levels
- SET6 (YPL165C), Set6p: microarray RNA expression level, cellular response to boron-containing substance levels
- MF(ALPHA)1 (YPL187W), Mf(Alpha)1p: microarray RNA expression level, cellular response to boron-containing substance levels
- SPE3 (YPR069C), spermidine synthase: microarray RNA expression level, cellular response to boron-containing substance levels

Targets with no stated sign (102):
- RDN25-1, 25S ribosomal RNA: microarray RNA expression level
- SNR44 (snR44), ncRNA: microarray RNA expression level
- SNR64 (snR64), ncRNA: chromatin immunoprecipitation-chip
- ILS1 (YBL076C), isoleucine--tRNA ligase ILS1: chromatin immunoprecipitation-chip
- SFT2 (YBL102W), Sft2p: chromatin immunoprecipitation-chip
- RTG3 (YBL103C), Rtg3p: chromatin immunoprecipitation-chip
- RTC2 (YBR147W), cationic amino acid transporter: chromatin immunoprecipitation-chip
- POP4 (YBR257W), RNase P/RNase MRP complex subunit: chromatin immunoprecipitation-chip
- PHO89 (YBR296C), Pho89p: microarray RNA expression level
- HIS4 (YCL030C), trifunctional histidinol dehydrogenase/phosphoribosyl-AMP cyclohydrolase/phosphoribosyl-ATP diphosphatase: chromatin immunoprecipitation-chip
- GLK1 (YCL040W), glucokinase: microarray RNA expression level
- POL4 (YCR014C), DNA-directed DNA polymerase IV: microarray RNA expression level
- HSP30 (YCR021C), Hsp30p: microarray RNA expression level
- THR4 (YCR053W), threonine synthase THR4: chromatin immunoprecipitation-chip
- COX9 (YDL067C), cytochrome c oxidase subunit VIIa: chromatin immunoprecipitation-chip
- GGC1 (YDL198C), Ggc1p: chromatin immunoprecipitation-chip
- TPS2 (YDR074W), trehalose-phosphatase TPS2: microarray RNA expression level
- HSP42 (YDR171W), heat shock protein HSP42: microarray RNA expression level
- SPC110 (YDR356W), Spc110p: microarray RNA expression level
- YDR444W, putative hydrolase: microarray RNA expression level
- NPR2 (YEL062W), nitrogen permease regulating protein NPR2: chromatin immunoprecipitation-chip
- HVG1 (YER039C), putative GDP-mannose transporter: chromatin immunoprecipitation-chip
- YER039C-A, uncharacterized protein: chromatin immunoprecipitation-chip
- GLN3 (YER040W), nitrogen-responsive transcriptional regulator GLN3: chromatin immunoprecipitation-chip
- ILV1 (YER086W), threonine ammonia-lyase ILV1: chromatin immunoprecipitation-chip
- PTC2 (YER089C), type 2C protein phosphatase PTC2: chromatin immunoprecipitation-chip
- MET13 (YGL125W), methylenetetrahydrofolate reductase (NAD(P)H) MET13: chromatin immunoprecipitation-chip
- ATG1 (YGL180W), serine/threonine protein kinase ATG1: chromatin immunoprecipitation-chip
- VAS1 (YGR094W), valine--tRNA ligase: chromatin immunoprecipitation-chip
- RTS3 (YGR161C), Rts3p: chromatin immunoprecipitation-chip
- YGR161W-A, gag protein: chromatin immunoprecipitation-chip
- YGR161W-B, gag-pol fusion protein: chromatin immunoprecipitation-chip
- PUS6 (YGR169C), pseudouridine synthase PUS6: microarray RNA expression level
- ADE3 (YGR204W), trifunctional formate-tetrahydrofolate ligase/methenyltetrahydrofolate cyclohydrolase/methylenetetrahydrofolate dehydrogenase ADE3: chromatin immunoprecipitation-chip
- FOL2 (YGR267C), GTP cyclohydrolase I: chromatin immunoprecipitation-chip
- AIM17 (YHL021C), Aim17p: microarray RNA expression level
- ARG4 (YHR018C), argininosuccinate lyase ARG4: chromatin immunoprecipitation-chip
- MAS2 (YHR024C), mitochondrial-processing protease subunit alpha: chromatin immunoprecipitation-chip
- THR1 (YHR025W), homoserine kinase: chromatin immunoprecipitation-chip
- YHI9 (YHR029C), Yhi9p: chromatin immunoprecipitation-chip
- PCL5 (YHR071W), Pcl5p: chromatin immunoprecipitation-chip
- YAP1801 (YHR161C), Yap1801p: chromatin immunoprecipitation-chip
- VHR1 (YIL056W), Vhr1p: chromatin immunoprecipitation-chip
- PRM5 (YIL117C), pheromone-regulated protein PRM5: chromatin immunoprecipitation-chip
- SUC2 (YIL162W), beta-fructofuranosidase SUC2: chromatin immunoprecipitation-chip
- PSF2 (YJL072C), DNA replication protein PSF2: chromatin immunoprecipitation-chip
- ARG3 (YJL088W), ornithine carbamoyltransferase: chromatin immunoprecipitation-chip
- URA2 (YJL130C), bifunctional carbamoylphosphate synthetase/aspartate transcarbamylase: chromatin immunoprecipitation-chip
- PEX2 (YJL210W), ubiquitin-protein ligase peroxin 2: chromatin immunoprecipitation-chip
- OPT1 (YJL212C), oligopeptide transporter OPT1: chromatin immunoprecipitation-chip
- YJR026W, gag protein: chromatin immunoprecipitation-chip
- YJR027W, gag-pol fusion protein: chromatin immunoprecipitation-chip
- CPA2 (YJR109C), carbamoyl-phosphate synthase (glutamine-hydrolyzing) CPA2: chromatin immunoprecipitation-chip
- YMR1 (YJR110W), phosphatidylinositol-3-phosphatase YMR1: chromatin immunoprecipitation-chip
- NNF1 (YJR112W), MIND complex subunit NNF1: chromatin immunoprecipitation-chip
- RPS4A (YJR145C), 40S ribosomal protein eS4 RPS4A: chromatin immunoprecipitation-chip
- HMS2 (YJR147W), Hms2p: chromatin immunoprecipitation-chip
- PUT3 (YKL015W), Put3p: chromatin immunoprecipitation-chip
- ATP7 (YKL016C), F1F0 ATP synthase subunit d: chromatin immunoprecipitation-chip
- YKL033W-A, haloacid dehalogenase superfamily protein: chromatin immunoprecipitation-chip
- DEF1 (YKL054C), DNA damage-responsive RNA polymerase-degradation factor DEF1: microarray RNA expression level
- HSL1 (YKL101W), protein kinase HSL1: chromatin immunoprecipitation-chip
- APE1 (YKL103C), metalloaminopeptidase APE1: chromatin immunoprecipitation-chip
- STE3 (YKL178C), Ste3p: microarray RNA expression level
- UBA1 (YKL210W), E1 ubiquitin-activating protein UBA1: chromatin immunoprecipitation-chip
- ORC3 (YLL004W), origin recognition complex subunit 3: chromatin immunoprecipitation-chip
- SPO75 (YLL005C), Spo75p: chromatin immunoprecipitation-chip
- HSP104 (YLL026W), chaperone ATPase HSP104: microarray RNA expression level
- YLR162W, uncharacterized protein: microarray RNA expression level
- RRT15 (YLR162W-A), Rrt15p: microarray RNA expression level
- PDR8 (YLR266C), Pdr8p: chromatin immunoprecipitation-chip
- ATG33 (YLR356W), Atg33p: chromatin immunoprecipitation-chip
- LEU3 (YLR451W), leucine-responsive transcriptional regulator LEU3: chromatin immunoprecipitation-chip
- WAR1 (YML076C), War1p: chromatin immunoprecipitation-chip
- PML39 (YML107C), Pml39p: microarray RNA expression level
- YMR045C, gag-pol fusion protein: microarray RNA expression level
- RIM9 (YMR063W), Rim9p: chromatin immunoprecipitation-chip
- YMR085W, uncharacterized protein: microarray RNA expression level
- GID8 (YMR135C), glucose-induced degradation complex subunit GID8: chromatin immunoprecipitation-chip
- GAT2 (YMR136W), Gat2p: chromatin immunoprecipitation-chip
- MRPS17 (YMR188C), mitochondrial 37S ribosomal protein uS17m MRPS17: chromatin immunoprecipitation-chip
- CMC4 (YMR194C-B), Cmc4p: chromatin immunoprecipitation-chip
- ICY1 (YMR195W), Icy1p: chromatin immunoprecipitation-chip
- HRB1 (YNL004W), mRNA-binding protein: chromatin immunoprecipitation-chip
- MRP7 (YNL005C), mitochondrial 54S ribosomal protein bL27m MRP7: chromatin immunoprecipitation-chip
- AQR1 (YNL065W), Aqr1p: chromatin immunoprecipitation-chip
- MET4 (YNL103W), Met4p: chromatin immunoprecipitation-chip
- ARG1 (YOL058W), argininosuccinate synthase: chromatin immunoprecipitation-chip
- MET22 (YOL064C), 3'(2'),5'-bisphosphate nucleotidase: chromatin immunoprecipitation-chip
- RRI2 (YOL117W), Rri2p: chromatin immunoprecipitation-chip
- MRM1 (YOR201C), Mrm1p: chromatin immunoprecipitation-chip
- HIS3 (YOR202W), imidazoleglycerol-phosphate dehydratase HIS3: chromatin immunoprecipitation-chip
- MCT1 (YOR221C): chromatin immunoprecipitation-chip
- RRP36 (YOR287C), rRNA-processing protein RRP36: microarray RNA expression level
- FIT3 (YOR383C), Fit3p: microarray RNA expression level
- GIP3 (YPL137C), protein phosphatase regulator GIP3: chromatin immunoprecipitation-chip
- ATG41 (YPL250C), Atg41p: chromatin immunoprecipitation-chip
- YAH1 (YPL252C), adrenodoxin: chromatin immunoprecipitation-chip
- SPO24 (YPR036W-A), Spo24p: chromatin immunoprecipitation-chip
- NOC4 (YPR144C), ribosome biosynthesis protein NOC4: chromatin immunoprecipitation-chip
- ASN1 (YPR145W), asparagine synthase (glutamine-hydrolyzing) 1: chromatin immunoprecipitation-chip
- NUT2 (YPR168W), mediator complex subunit NUT2: chromatin immunoprecipitation-chip

Regulator gene: YEL009C, amino acid starvation-responsive transcription factor GCN4
